structure-specific endonuclease subunit SLX4
KEGG ortholog K15079
Symbol: SLX4

## Pathways
- Homologous recombination (map03440)
- Fanconi anemia pathway (map03460)

## Functional classification
- KEGG Orthology (KO) > Brite Hierarchies > Protein families: genetic information processing > DNA repair and recombination proteins
- DNA repair and recombination proteins > Eukaryotic type > DSBR (double strand breaks repair) > HR (homologous recombination) > Other HR factors

## Genes in model organisms
- Saccharomyces cerevisiae (budding yeast): SLX4

## Cross-references
- GO: 0033557

## References
- Fricke WM and Brill SJ. Slx1-Slx4 is a second structure-specific endonuclease functionally redundant with Sgs1-Top3. Genes Dev 17:1768-78 (2003) PMID:12832395
